Lipopolysaccharide biosynthesis in Actinobacillus pleuropneumoniae serotype 5b (strain L20)

Class: Bacterial outer membrane biogenesis

Member: 3-deoxy-manno-octulosonate cytidylyltransferase 1, gene kdsB1 (APL_0085), UniProt A3MYF7, EC 2.7.7.38
  3-deoxy-alpha-D-manno-oct-2-ulosonate + CTP = CMP-3-deoxy-beta-D-manno-octulosonate + diphosphate [RHEA:23448]
  Location: Cytoplasm
  Evidence for the pathway: by sequence model
Member: 3-deoxy-manno-octulosonate cytidylyltransferase 2, gene kdsB2 (APL_1577), UniProt A3N2M5, EC 2.7.7.38
  3-deoxy-alpha-D-manno-oct-2-ulosonate + CTP = CMP-3-deoxy-beta-D-manno-octulosonate + diphosphate [RHEA:23448]
  Location: Cytoplasm
  Evidence for the pathway: by sequence model
